MNXR157350: Production of 3-Hydroxyhexadecenoylcoa

Reaction: FADH2 (MNXM1105762) + 2 H(+) (MNXM1) + 3-Hydroxyhexadecenoyl Coenzyme A (MNXM744426) = FAD (MNXM1364149) + (9Z)-hexadecenoyl-CoA (MNXM1364251) + H2O (WATER)
Mass and charge balanced.

The same reaction in each source database:
- BiGG FAOXC161C161OHm (Production of 3-Hydroxyhexadecenoylcoa): Flavin adenine dinucleotide reduced + 3-Hydroxyhexadecenoyl Coenzyme A = Flavin adenine dinucleotide oxidized + H2O H2O + Hexadecenoyl-CoA (n-C16:1CoA)
